(2-boronoethyl)-cysteine
Homo sapiens, Comparative Toxicogenomics Database, MeSH C425062

(2-boronoethyl)-cysteine results in decreased activity of protein:
- ARG1 (PMID 21232540)

(2-boronoethyl)-cysteine binds to protein:
- ARG2 (PMID 21728378)

Effects on cell and tissue processes:
- [sodium arsenite affects amino acid metabolic process] which results in decreased abundance of (2-boronoethyl)-cysteine, in Hep G2 Cells (PMID 38734222)
